Organism: Mus musculus
Source: PhosphoSitePlus regulatory sites

Modified sites with a known effect (2):
- S176 phosphorylation: AKDVDQGsLCTSFVG | domain Pkinase | process: cell differentiation, inhibited; apoptosis, induced; transcription, induced; transcription, altered | PMID 35449211; 35637461; 36309088
- S180 phosphorylation: DQGSLCTsFVGTLQY | domain Pkinase | function: enzymatic activity, induced | process: cell differentiation, inhibited; apoptosis, altered; apoptosis, induced; transcription, altered; cell growth, altered | PMID 15935065; 18497757; 35449211; 35637461

Protein: Chuk (conserved helix-loop-helix ubiquitous kinase)
Protein type: EC 2.7.11.10; KINASE; Kinase, protein; Protein kinase, Other; Protein kinase, Ser/Thr (non-receptor)
UniProt: Q60680
